MNXR149849: prephytoene diphosphate:geranylgeranyl-diphosphate geranylgeranyltransferase

Reaction: diphosphate (MNXM11) + all-trans-phytoene (MNXM1370263) = prephytoene diphosphate (MNXM731557)
Mass and charge balanced.
Compounds:
- diphosphate (MNXM11; chebi:33019), HO7P2, charge -3, SMILES [H]OP(=O)([O-])OP(=O)([O-])[O-]
- all-trans-phytoene (MNXM1370263; chebi:8191), C40H64, charge 0, SMILES CC(C)=CCC/C(C)=C/CC/C(C)=C/CC/C(C)=C/C=C/C=C(\C)CC/C=C(\C)CC/C=C(\C)CCC=C(C)C
- prephytoene diphosphate (MNXM731557; metacycM:CPD-464), C40H65O7P2, charge -3, SMILES CC(C)=CCC/C(C)=C/CC/C(C)=C/CC/C(C)=C/[C@H]1[C@H](COP(=O)([O-])OP(=O)([O-])[O-])[C@]1(C)CC/C=C(\C)CC/C=C(\C)CCC=C(C)C
EC numbers: 2.5.1.32 (15-cis-phytoene synthase)

The same reaction in each source database:
- ModelSEED rxn05031 (prephytoene diphosphate:geranylgeranyl-diphosphate geranylgeranyltransferase; PSase; R07270; geranylgeranyl-diphosphate geranylgeranyltransferase; geranylgeranyl-diphosphate:geranylgeranyl-diphosphate geranylgeranyltransferase; phytoene synthase; phytoene synthetase; prephytoene diphosphate:geranylgeranyl-diphosphate; prephytoene-diphosphate synthase): Prephytoene diphosphate = PPi + H+ + Phytoene
- ModelSEED rxn28382 (RXN-8002.d; PSase; geranylgeranyl-diphosphate geranylgeranyltransferase; geranylgeranyl-diphosphate:geranylgeranyl-diphosphate geranylgeranyltransferase; phytoene synthase; phytoene synthetase; prephytoene diphosphate:geranylgeranyl-diphosphate; prephytoene diphosphate:geranylgeranyl-diphosphate geranylgeranyltransferase; prephytoene-diphosphate synthase): Prephytoene diphosphate = PPi + H+ + Phytoene
